BPHL (biphenyl hydrolase-like (serine hydrolase))
Signalling relations curated in SPIKE. Organism: Homo sapiens.

- Upstream: HNF4A regulates (effect not stated) BPHL by transcription regulation [Grigo 2008, PMID 18163890]